Mir122 (MGI:MGI:2676805)
Organism: Mus musculus
Type: Gene Ontology causal activity model

Annotated activities:
- Mir122 acts causally upstream of or within BMP signaling pathway [direct assay: PMID 19520079]
- Mir122 acts causally upstream of or within multicellular organismal-level iron ion homeostasis [genetic interaction: PMID 21364282]
- Mir122 acts causally upstream of or within regulation of gene expression [genetic interaction: PMID 21364282]
- Mir122 acts causally upstream of or within erythrocyte differentiation [genetic interaction: PMID 21364282]
- Mir122 acts causally upstream of or within cellular response to amino acid stimulus (occurs in liver) [direct assay: PMID 20548288]
- Mir122 acts causally upstream of or within response to bacterium [expression pattern: PMID 24205035]
Other statements:
- Mir122 (part of RISC complex) [direct assay: PMID 23185045]